# small acid-soluble spore protein P (minor)
KEGG ortholog K06433
Symbol: sspP, cotL

[Genes in model organisms]
- Bacillus subtilis subsp. subtilis 168: sspP
